Erlin-2 (gene ERLIN2, UniProt Q1RMU4, BMDBP01336)

Organism: Bos taurus
Type: enzyme
Specific function: Component of the ERLIN1/ERLIN2 complex which mediates the endoplasmic reticulum-associated degradation (ERAD) of inositol 1,4,5-trisphosphate receptors (IP3Rs) such as ITPR1. Promotes sterol-accelerated ERAD of HMGCR probably implicating an AMFR/gp78-containing ubiquitin ligase complex. Involved in regulation of cellular cholesterol homeostasis by regulation the SREBP signaling pathway. May promote ER retention of the SCAP-SREBF complex (By similarity).

Associated metabolites
Inositol 1,4,5-trisphosphate